Reaction: 2-oxoglutarate (MNXM1368744) + gibberellin A24 (MNXM733709) + O2 (MNXM735438) = CO2 (MNXM13) + H(+) (MNXM1) + succinate (MNXM25) + gibberellin A25 (MNXM8623)
Mass and charge balanced.
Compounds:
- 2-oxoglutarate (MNXM1368744; chebi:16810), C5H4O5, charge -2, SMILES O=C([O-])CCC(=O)C(=O)[O-]
- gibberellin A24 (MNXM733709; chebi:143957), C20H24O5, charge -2, SMILES C=C1C[C@]23C[C@H]1CC[C@H]2[C@]1(C=O)CCC[C@@](C)(C(=O)[O-])[C@H]1[C@@H]3C(=O)[O-]
- O2 (MNXM735438; chebi:15379), O2, charge 0, SMILES O=O
- CO2 (MNXM13; chebi:16526), CO2, charge 0, SMILES O=C=O
- H(+) (MNXM1; mnx:PROTON), H, charge 1, SMILES [H+]
- succinate (MNXM25; chebi:30031), C4H4O4, charge -2, SMILES O=C([O-])CCC(=O)[O-]
- gibberellin A25 (MNXM8623; chebi:143959), C20H23O6, charge -3, SMILES C=C1C[C@]23C[C@H]1CC[C@H]2[C@]1(C(=O)[O-])CCC[C@@](C)(C(=O)[O-])[C@H]1[C@@H]3C(=O)[O-]

The same reaction in each source database:
- MetaCyc: gibberellin A24 + dioxygen + 2-oxoglutarate => H+ + gibberellin A25 + CO2 + succinate
- Rhea: gibberellin A24 + 2-oxoglutarate + O2 = gibberellin A25 + succinate + CO2 + H(+)
- ModelSEED: O2 + 2-Oxoglutarate + Gibberellin A24 = CO2 + Succinate + H+ + GA25

Names: RXN1F-99.c
EC numbers: 1.14.11; 1.14.11.-
Source identifiers: MetaCyc RXN1F-99, Rhea 60784, ModelSEED rxn26530
MetaNetX MNXR123452
